A drug

Properties
* Formula: C20H25N5O6S
* Exact mass: 463.1526
* Mol weight: 463.51

Efficacy
* Antineoplastic, Glycinamide ribonucleotide formyltransferase (GARFT) inhibitor

Targets
* GART

Pathways of the targets
* Purine metabolism (hsa00230)

Class
* Antineoplastic
* DG02018  Antimetabolite
* DG01978  Folic acid analog

This drug is Pelitrexol (USAN/INN).
KEGG drug D05400

Classification
* Drug groups > Antineoplastic > DG02018  Antimetabolite > DG01978  Folic acid analog
* Target-based classification of drugs > Enzymes > Ligases (EC6) > GART > GART

Cross-references
* CAS: 446022-33-9
* PubChem: 47207076
* LigandBox: D05400
